Protein: DAP (death associated protein)
Organism: Homo sapiens
Source: PhosphoSitePlus regulatory sites
Protein type: Autophagy
UniProt: P51397

Modified sites with a known effect (2):
- S3 phosphorylation: _____MSsPPEGKLE | function: activity, inhibited | process: autophagy, altered | note: dephosphorylated form of DAP acts as an active suppressor of autophagy | PMID 20537536
- S51 phosphorylation: DQEWESPsPPKPTVF | domain DAP | function: activity, inhibited | process: autophagy, altered | note: dephosphorylated form of DAP acts as an active suppressor of autophagy | PMID 20537536
